Kinetic measurements of one enzymatic reaction
Escherichia coli: 3-methyl-2-oxobutanoate hydroxymethyltransferase (EC 2.1.2.11), panB (P31057). Source: Ketopantoate hydroxymethyltransferase. II. Physical, catalytic, and regulatory properties (PMID 6463).
  - forward direction; pH 6.8, 37 °C; Km(2-Oxobutyrate) 0.0029 M, concentration(5,6,7,8-Tetrahydrofolate) 0.0005 M, concentration(Formaldehyde) 0.0005 M, Vmax 6.667e-05 mol s^-1 g^-1

Reaction: H2O + 5,10-Methylenetetrahydrofolate + 2-Oxobutyrate <-> 5,6,7,8-Tetrahydrofolate + 4-Hydroxy-3-methyl-2-oxobutanoic acid (SABIO-RK)